MIN6 (SGD:S000028517)
GO-CAM causal activity model. Organism: Saccharomyces cerevisiae S288C.

Annotated activities:
- MIN6 has no recorded molecular function [GO_REF:0000015]
- MIN6 has no recorded biological process [GO_REF:0000015]
Other statements:
- MIN6 (located in peroxisome) [PMID 26928762]